Type: protein family
Organism: Homo sapiens

Targets:
1. [this protein family] up-regulates Translational_regulation (phenotype) (indirect). PMID 17360704
2. [this protein family] up-regulates the activity of CAD by phosphorylation at Ser1859. PMID 23429703
3. [this protein family] up-regulates CCT2 by phosphorylation at Ser260. PMID 21440620
4. [this protein family] up-regulates CDC25B by phosphorylation at Thr355, Ser353. PMID 23708659
5. [this protein family] up-regulates the activity of CREB1 by phosphorylation at Ser119. PMID 10558990
6. [this protein family] up-regulates EIF4B by phosphorylation at Ser422. PMID 15071500
7. [this protein family] up-regulates ESR1 by phosphorylation at Ser167. PMID 7838153
8. [this protein family] up-regulates the activity of ETV1 by phosphorylation at Ser191, Ser216. PMID 12213813
9. [this protein family] up-regulates FLNA by phosphorylation at Ser2152. PMID 15024089
10. [this protein family] up-regulates the activity of FOS by phosphorylation at Ser362, Ser374. PMID 8248197, PMID 16055710
11. [this protein family] up-regulates the activity of L1CAM by phosphorylation at Ser1152. PMID 8663493
12. [this protein family] up-regulates the activity of PPP1R3A by phosphorylation at Ser46. PMID 10648825
13. [this protein family] up-regulates RPS6 by phosphorylation at Ser235, Ser236, Ser244, Ser240. PMID 17360704, PMID 21233202
14. [this protein family] up-regulates the activity of [this protein family] by phosphorylation at Ser221. PMID 20048145
15. [this protein family] up-regulates RPTOR by phosphorylation at Ser722, Ser719, Ser721; target in mTORC1. PMID 18722121
16. [this protein family] up-regulates SLC9A1 by phosphorylation at Ser703. PMID 10400637
17. [this protein family] up-regulates WWC1 by phosphorylation at Ser947, Thr929. PMID 24269383
18. [this protein family] up-regulates YBX1 by phosphorylation at Ser102. PMID 19036157
19. [this protein family] up-regulates the activity of mTORC1 (complex) by phosphorylation. PMID 15342917
20. [this protein family] up-regulates mTORC1 (complex) by phosphorylation. PMID 18722121
21. [this protein family] down-regulates the activity of BAD by phosphorylation at Ser153, Ser75, Ser118. PMID 10837486, PMID 18246127
22. [this protein family] down-regulates CDC25A by phosphorylation at Ser295, Ser293. PMID 23708659
23. [this protein family] down-regulates CIC by phosphorylation at Ser173. PMID 21087211
24. [this protein family] down-regulates DEPTOR by phosphorylation at Ser287, Ser286, Ser291. PMID 22017877
25. [this protein family] down-regulates the activity of EEF2K by phosphorylation at Ser366. PMID 11500364
26. [this protein family] down-regulates GSK3B by phosphorylation at Ser9. PMID 11584304
27. [this protein family] down-regulates the activity of H3-3A by phosphorylation at Ser11. PMID 10464286, PMID 14625384, PMID 15994958
28. [this protein family] down-regulates the activity of Histone H3 (protein family) by phosphorylation. PMID 10464286
29. [this protein family] destabilizes IRS1 by phosphorylation. PMID 21798082
30. [this protein family] down-regulates METTL1 by phosphorylation at Ser27. PMID 15861136
31. [this protein family] down-regulates MITF by phosphorylation at Ser409. PMID 21749389, PMID 10673502
32. [this protein family] down-regulates the activity of MTOR by phosphorylation at Thr2446, Ser2448. PMID 15905173
33. [this protein family] down-regulates MXD1 by phosphorylation at Ser145. PMID 18451027
34. [this protein family] down-regulates the activity of NR4A3 by phosphorylation at Ser376. PMID 16223362
35. [this protein family] down-regulates the activity of STK11 by phosphorylation at Ser428. PMID 25846811
36. [this protein family] down-regulates the activity of TSC (complex) by phosphorylation. PMID 15342917
37. [this protein family] down-regulates TSC2 by phosphorylation at Ser1798. PMID 15342917
38. [this protein family] down-regulates VASP by phosphorylation at Thr278. PMID 21423205
39. [this protein family] acts, with unknown effect, on CARHSP1 by phosphorylation at Ser52. PMID 15910284
40. [this protein family] acts, with unknown effect, on RANBP3 by phosphorylation at Ser126. PMID 18280241

Regulator: RPS6K
Identifier: SIGNOR-PF26
Members: RPS6KA5, RPS6KA4, RPS6KA3, RPS6KA2, RPS6KA1